# Type-1 restriction enzyme EcoKI specificity protein (hsdS, b4348, UniProt P05719); also called S.EcoKI, Type I restriction enzyme EcoKI specificity protein, S protein

Organism: Escherichia coli K-12 MG1655
Location: Cytoplasmic
General function: Involved in DNA binding
Specific function: The M and S subunits together form a methyltransferase (MTase) that methylates two adenine residues in complementary strands of a bipartite DNA recognition sequence. In the presence of the R subunit the complex can also act as an endonuclease, binding to the same target sequence but cutting the DNA some distance from this site. Whether the DNA is cut or modified depends on the methylation state of the target sequence. When the target site is unmodified, the DNA is cut. When the target site is hemimethylated, the complex acts as a maintenance MTase modifying the DNA so that both strands become methylated. Subunit S dictates DNA sequences specificity. The EcoKI enzyme recognizes 5'- AACN(6)GTGC-3'

## Gene Ontology
Function: binding; DNA binding; nucleic acid binding
Process: cellular macromolecule metabolic process; DNA metabolic process; DNA modification; macromolecule metabolic process; metabolic process

## References
PMID 9278503, PMID 7610040, PMID 7739896, PMID 6304321, PMID 16738553